# POTE ankyrin domain containing
Organism: Homo sapiens
Source: HGNC, mainclass

Members (14):
- POTEA, POTEB, POTEB2, POTEB3, POTEC, POTED, POTEE, POTEF, POTEG, POTEH, POTEI, POTEJ, POTEKP, POTEM